demethylmenaquinol-8 biosynthesis II (MetaCyc pathway)

1 reaction in ModelSEED biochemistry, ordered through shared intermediates.

1. H+ + Farnesylfarnesylgeraniol + 1,4-Dihydroxy-6-naphthoate => CO2 + PPi + 2-Demethylmenaquinol 8
  RXN-10623.c, rxn20985; EC 2.5.1.-

Classes: Demethylmenaquinol-8 Biosynthesis; Demethylmenaquinol Biosynthesis; Menaquinol Biosynthesis; Quinol and Quinone Biosynthesis; Cofactor, Prosthetic Group, Electron Carrier, and Vitamin Biosynthesis

Contained in: superpathway of menaquinol-8 biosynthesis II; superpathway of menaquinol-8 biosynthesis III